SynGO synapse annotation of Rplp0
GO-CAM causal activity model. Organism: Rattus norvegicus.
Rationale: 14/5/2018 Pim rule: NAS_CPLX_1 rationale: Polyribosomes are present in dendritic spines (PMID:12165474, electron microscopy). RLA0 is a generally accepted constituent of the ribosome. No functions of RLA0 are known independent from the ribosomal complex. Inference to term 'ribosome (GO:0005840)' part_of 'postsynapse (GO:0098794)' is trivial. C_ref CC: PMID:12165474 (dendritic spine head) P_inf CC: SynGO ID #617 P_inf CC additional: - Bayes et al.(2012), PMID:23071613, TableS1, prep:psd - Collins et al.(2006), PMID:16635246, consensus, prep:psd - Distler et al.(2014), PMID:25211037, Table S1, prep:synapse Complex membership: RLA0 protein is a fixed member of the 60S ribosomal subunit complex. - Shown in crystal structure (PMID:28138070, see Fig.1, name: uL10) - GO annotations to 'structural constituent of ribosome' (ISO and IEA). Experimental description: "In brief, in the original method, forebrains of 30 days old untreated rats were homogenized in homogenization buffer ..". P. 988

Annotated activities:
1. activity of Rplp0 [PMID 14532281]
   occurs in: ribosome (part of postsynapse) [PMID 14532281]

Gene products: Rplp0